The Synthetic Leu/Ser Amphipathic Channel-forming Peptide (L/S-SCP) Family (TC 1.D.14)

Transporter Classification Database family. Class 1: Channels/Pores; subclass 1.D: Non-Ribosomally Synthesized Channels.

A man-made, synthetic, 21-amino acid peptide containing no formal charges, (LSLLLSL)3, forms proton-selective channels. A similar peptide, (LSSLLSL)3, forms cation-selective channels that conduct protons approximately four times faster than any other cation. Energy minimization models of these channels suggest that (LSLLLSL)3 assembles into trimers or tetramers that contain only a few waters, whereas (LSSLLSL)3 assembles into hexamers or larger aggregates that contain a continuous row of waters. Molecular dynamics simulations indicate that the waters in (LSLLLSL)3 are immobile, whereas those in (LSSLLSL)3 are mobile, although less so than in bulk solution. Long-chain polyamino acids (polyleucine, polyalanine) incorporated into lipid bilayers increased the proton permeability severalfold but did not form discrete channel-like openings. This behavior may reflect induction of a transient leak (between peptide and lipid) rather than the formation of channels.